MNXR140386: Dihydropteroate synthase

Reaction: 4-aminobenzoate + 6-hydroxymethyl-7,8-dihydropterin = 7,8-dihydropteroate + H2O
Mass and charge balanced.
Compounds:
- 4-aminobenzoate (MNXM421; chebi:17836), C7H6NO2, charge -1, SMILES NC1=CC=C(C(=O)[O-])C=C1
- 6-hydroxymethyl-7,8-dihydropterin (MNXM728662; chebi:44841), C7H9N5O2, charge 0, SMILES NC1=NC2=C(N=C(CO)CN2)C(=O)N1
- 7,8-dihydropteroate (MNXM722728; chebi:17839), C14H13N6O3, charge -1, SMILES NC1=NC2=C(N=C(CNC3=CC=C(C(=O)[O-])C=C3)CN2)C(=O)N1
- H2O (WATER; mnx:WATER), H2O, charge 0, SMILES [H]O[H]
EC numbers: 2.5.1; 2.5.1.15 (dihydropteroate synthase)

The same reaction in each source database:
- BiGG DHPS (Dihydropteroate synthase): Dihydropteroate + H2O H2O = 4-Aminobenzoate + 2 Amino 4 hydroxy 6 hydroxymethyl 7 8 dihydropteridine C7H9N5O2
- BiGG DHPSm (Dihydropteroate synthase mitochondrial): Dihydropteroate + H2O H2O = 2 Amino 4 hydroxy 6 hydroxymethyl 7 8 dihydropteridine C7H9N5O2 + 4-Aminobenzoate
- KEGG R03066 (6-(hydroxymethyl)-7,8-dihydropterin:4-aminobenzoate 2-amino-4-hydroxydihydropteridine-6-methenyltransferase): 6-(Hydroxymethyl)-7,8-dihydropterin + 4-Aminobenzoate <=> Dihydropteroate + H2O
- MetaCyc RXN-14226: 6-(hydroxymethyl)-7,8-dihydropterin + 4-aminobenzoate = 7,8-dihydropteroate + H2O
- Rhea 30887: 6-hydroxymethyl-7,8-dihydropterin + 4-aminobenzoate = 7,8-dihydropteroate + H2O
- ModelSEED rxn02200 (2-amino-4-hydroxy-6-hydroxymethyl-7,8-dihydropteridine:4-aminobenzoate 2-amino-4-hydroxydihydropteridine-6-methenyltransferase; 2-Amino-4-hydroxy-6-hydroxymethyl-7,8-dihydropteridine:4-; 2-amino-4-hydroxydihydropteridine-6-methenyltransferase; R03066; aminobenzoate; dihydropteroate synthase; dihydropteroatesynthase): ABEE + 6-hydroxymethyl dihydropterin = H2O + Dihydropteroate
- ModelSEED rxn30369 (dihydropteroate synthase, mitochondrial; 2-Amino-4-hydroxy-6-hydroxymethyl-7,8-dihydropteridine:4-; 2-amino-4-hydroxy-6-hydroxymethyl-7,8-dihydropteridine:4-aminobenzoate 2-amino-4-hydroxydihydropteridine-6-methenyltransferase; 2-amino-4-hydroxydihydropteridine-6-methenyltransferase; DHPSm; aminobenzoate; dihydropteroate synthase; dihydropteroatesynthase): ABEE + 6-hydroxymethyl dihydropterin = H2O + Dihydropteroate
- VMH DHPS: 4-Aminobenzoate + 2-Amino-4-hydroxy-6-hydroxymethyl-7,8-dihydropteridine => Water + Dihydropteroate
